ACVR1B+ACVR2B+CFC1
Organism: Homo sapiens

Ligands in cell-cell communication lists:
1. NODAL (Nodal homolog): listed by CellChatDB (via LIANA), CellChatDB v2, CellPhoneDB v5, LIANA consensus, OmniPath ligrecextra; NODAL signalling; secreted signaling; KEGG: hsa04350; Signaling by NODAL; ligand-receptor; PMID 17287255, 22710174
2. GDF1 (Embryonic growth/differentiation factor 1): listed by CellChatDB (via LIANA), CellChatDB v2, LIANA consensus; NODAL signalling; secreted signaling; KEGG: hsa04350; PMID 17287255
3. GDF3 (Growth/differentiation factor 3): listed by CellChatDB (via LIANA), CellChatDB v2, LIANA consensus; NODAL signalling; secreted signaling; KEGG: hsa04350; PMID 17287255